Ligand: SLC18A2+TPH1
Organism: Homo sapiens

Receptors in cell-cell communication lists:
HTR1A (5-hydroxytryptamine receptor 1A): listed by OmniPath ligrecextra; PMID 23328530
HTR1B (5-hydroxytryptamine receptor 1B): listed by OmniPath ligrecextra; PMID 23328530
HTR1D (5-hydroxytryptamine receptor 1D): listed by OmniPath ligrecextra; PMID 23328530
HTR1E (5-hydroxytryptamine receptor 1E): listed by OmniPath ligrecextra; PMID 23328530
HTR1F (5-hydroxytryptamine receptor 1F): listed by OmniPath ligrecextra; PMID 23328530
HTR2A (5-hydroxytryptamine receptor 2A): listed by OmniPath ligrecextra; PMID 23328530
HTR2B (5-hydroxytryptamine receptor 2B): listed by OmniPath ligrecextra; PMID 23328530
HTR2C (5-hydroxytryptamine receptor 2C): listed by OmniPath ligrecextra; PMID 23328530
HTR3A+HTR3B+HTR3C+HTR3D: listed by OmniPath ligrecextra
HTR4 (5-hydroxytryptamine receptor 4): listed by OmniPath ligrecextra; PMID 23328530
HTR5A (5-hydroxytryptamine receptor 5A): listed by OmniPath ligrecextra; PMID 23328530
HTR6 (5-hydroxytryptamine receptor 6): listed by OmniPath ligrecextra; PMID 23328530
HTR7 (5-hydroxytryptamine receptor 7): listed by OmniPath ligrecextra; PMID 23328530